Hoxc8 (MGI:MGI:96198)
Organism: Mus musculus
Type: Gene Ontology causal activity model

Annotated activities:
- Hoxc8 has DNA binding [direct assay: PMID 7911971]
- Hoxc8 acts causally upstream of or within anterior/posterior pattern specification (occurs in thoracic vertebra) [mutant phenotype: PMID 11311170]
- Hoxc8 acts causally upstream of or within neuron differentiation (occurs in future spinal cord; results in acquisition of features of motor neuron) [mutant phenotype: PMID 15753214]
- Hoxc8 acts causally upstream of or within skeletal system morphogenesis [mutant phenotype: PMID 11311170]
- Hoxc8 acts causally upstream of or within negative regulation of transcription by RNA polymerase II [direct assay: PMID 8649375]
Other statements:
- Hoxc8 (located in nucleus) [direct assay: PMID 12971990]